Curated chemical-gene interactions, Comparative Toxicogenomics Database
Organism: Gallus gallus

Effects on cell and tissue processes:
- [Thiram affects pyrimidine nucleoside metabolic process] which results in decreased abundance of the compound, in Heart (PMID 36288636)

Compound: 2'-O-methylcytidine (MeSH C052203)
